sulfite reductase (NADPH) (EC 1.8.1.2): catalytic mechanism

The E. coli enzyme sulphite reductase, SiR, is a multimeric hemoflavoprotein that catalyses the six-electron reduction of sulphite (SO3-) to sulphide (HS-) and of nitrite (NO2-) to ammonia (NH4+) using electrons from NADPH. The complex consists of two types of subunit: the flavoprotein SiRFP and the hemoprotein SiRHP. Recent studies have suggested that the complex contains 8 subunits of SiRFP and 8 of SiRHP, rather than 8 of SiRFP and 4 of SiRHP as previously assumed. Electrons are transferred from NADPH to FAD in SiRFP and then to FMN in SiRFP. Next they are transferred to a 4Fe4S centre in SiRHP, which is linked to a sirohaem via a common cysteine ligand. Electrons are ultimately transferred to the substrate that is coordinated to the sirohaem iron. This entry deals only with the SiRHP component of the complex.
Reference protein: Sulfite reductase [NADPH] hemoprotein beta-component, cysI (P17846) of Escherichia coli (strain K12)
Reaction: 3 water (CHEBI:15377) + 3 NADP(+) (CHEBI:18009) + hydrogen sulfide (CHEBI:16136) => 3 hydron (CHEBI:15378) + 3 NADH (CHEBI:16908) + hydrogensulfite (CHEBI:17137)

Catalytic residues:
- Cys483 (Cys483 in PDB 1aop chain A, CATH 3.30.413.10): electron shuttle, metal ligand
- Cys440 (Cys440 in PDB 1aop chain A, CATH 3.30.413.10): metal ligand
- Cys479 (Cys479 in PDB 1aop chain A, CATH 3.30.413.10): metal ligand
- Arg153 (Arg153 in PDB 1aop chain A, CATH 3.30.413.10): activator
- Lys215 (Lys215 in PDB 1aop chain A, CATH 3.30.413.10): activator
- Arg83 (Arg83 in PDB 1aop chain A, CATH 3.90.480.10): activator
- Lys217 (Lys217 in PDB 1aop chain A, CATH 3.30.413.10): activator
- Cys434 (Cys434 in PDB 1aop chain A, CATH 3.30.413.10): metal ligand

Mechanism proposal 1 (rating 3 of 3): The resting state of SiRHP is assumed to contain oxidised cofactors, i.e. Fe(III) in the sirohaem and [4Fe4S]2+, with inorganic phosphate coordinating the sixth position of the sirohaem iron. The first step of the reaction involves reduction of the two cofactors (to Fe(II) and [4Fe4S]+ by transfer of electrons from the FMN in the SiRFP subunits of the complex to the 4Fe4S centre. Electron transfer between the 4Fe4S centre and the sirohaem is facilitated by Cys 483, the side chain thiol of which is a ligand to both. The details of electron transfer from FMN in SiRFP to the 4Fe4S centre are not yet well understood. Reduction of the cofactors is followed by dissociation of the phosphate. Sulphite now binds to the sirohaem iron as HSO3-. It receives two electrons from the reduced cofactors, takes up a proton from a water molecule, and releases its O3 oxygen as water. Movement of electrons onto the sulphite is promoted by the positively charged residues Arg 83, Arg 153, Lys 215 and Lys 217; these 'pull' negative charge onto the substrate while the electron-rich cofactors 'push' electrons onto it. The oxidised cofactors are now re-reduced by SiRFP, and can then transfer two more electrons to the substrate. Uptake of two protons, probably from water molecules, and release of a second water molecule from the substrate leaves a mono-oxygenated sulphur species. Transfer of another pair of electrons and protons in the same way with loss of a water molecule leaves sulphide, S2-, which takes up a proton and dissociates from the sirohaem as HS- (sulphide is a poor sirohaem ligand). Conformational changes of the positively charged active site residues, particularly Arg 153, occur at specific points during the catalytic cycle; this is important in maintaining interactions with the substrate as the reduction proceeds and oxygen atoms are lost from it. Reduction of nitrite to ammonia is thought to occur in a similar way, with NO2- initially binding to the sirohaem and coordinated NO and hydroxylamine as possible intermediates. As with sulphite reduction, the exact timing of electron and proton transfers to the substrate remains to be established.
Step 1. 
References: Probing the Catalytic Mechanism of Sulfite Reductase by X-ray Crystallography: Structures of theEscherichia coliHemoprotein in Complex with Substrates, Inhibitors, Intermediates, and Products†,‡ (PMID:9315849); Solution Structure of the Sulfite Reductase Flavodoxin-like Domain fromEscherichia coli†,‡ (PMID:15966732); A Simplifed Functional Version of the Escherichia coli Sulfite Reductase (PMID:10984484); Structures of the Siroheme- and Fe4S4-Containing Active Center of Sulfite Reductase in Different States of Oxidation: Heme Activation via Reduction-Gated Exogenous Ligand Exchange†,‡ (PMID:9315848); Sulfite Reductase Structure at 1.6 : Evolution and Catalysis for Reduction of Inorganic Anions (PMID:7569952)
